Ligand: noxiustoxin
Type: peptide

Targets:
Kv1.2 [Kcna2] (channel blocker, non-selective; pKd 8.7; rat; PMID 7517498)
Kv1.3 [Kcna3] (channel blocker, non-selective; pKd 9.0; mouse; PMID 7517498)
Kv1.7 [Kcna7] (channel blocker; pIC50 7.7; mouse; PMID 9488722)